Carbachol
Cavia porcellus, Comparative Toxicogenomics Database, MeSH D002217

Effects on cell and tissue processes:
- Carbachol results in increased positive regulation of smooth muscle contraction, in Trachea (PMID 27084847)
- Imiquimod inhibits the reaction [Carbachol results in increased positive regulation of smooth muscle contraction], in Trachea (PMID 27084847)
- Indomethacin inhibits the reaction [Imiquimod inhibits the reaction [Carbachol results in increased positive regulation of smooth muscle contraction]], in Trachea (PMID 27084847)
- resiquimod inhibits the reaction [Carbachol results in increased positive regulation of smooth muscle contraction], in Trachea (PMID 27084847)
- 9-phenanthrol inhibits the reaction [Carbachol results in increased smooth muscle contraction], in Urinary Bladder, Muscle, Smooth (PMID 23302778)
- Carbachol results in increased smooth muscle contraction, in Urinary Bladder, Muscle, Smooth (PMID 23302778)
- [Ovalbumin results in increased susceptibility to Carbachol] which results in increased smooth muscle contraction, in Trachea, Muscle, Smooth (PMID 7257821)
